Guard  cells, leaf
Arabidopsis thaliana, GreenCells

Tissue: leaf

Markers from single-cell data (lncRNA) (47):
- STRG.20123
- ATHA_LNC000030
- ATHA_LNC000460
- STRG.6890
- AT2G26355 (ncRNA)
- STRG.20770
- STRG.8749
- STRG.6848
- ATHA_LNC000568
- STRG.21711
- STRG.13682
- ATHA_LNC000143
- STRG.5095
- STRG.17670
- AT1G29357 (ncRNA)
- STRG.13025
- ATHA_LNC000204
- STRG.7041
- STRG.2890
- STRG.17604
- STRG.10384
- AT1G25098 (ncRNA)
- STRG.12056
- ATHA_LNC000533
- AT5G53048 (ncRNA)
- ATHA_LNC000718
- AT2G04885 (ncRNA)
- ATHA_LNC000218
- AT1G67365 (ncRNA)
- STRG.3223
- STRG.8298
- STRG.14212
- STRG.12955
- AT2G47895 (ncRNA)
- ATHA_LNC000320
- STRG.14766
- AT3G52535 (ncRNA)
- STRG.1956
- AT1G07128 (ncRNA)
- EL0194
- ATHA_LNC000689
- STRG.22389
- AT3G06355 (ncRNA)
- STRG.5933
- ATHA_LNC000532
- STRG.10968
- AT1G04047 (ncRNA)
